Semiquantitative analysis of sphingolipid metabolites was performed in the acute chagasic heart of C57Bl/6 mice (red bars), compared to noninfected (healthy) mice (green bars)
Alterations in Cardiac Metabolism by Trypanosoma
cruzi Infection: A Metabolomic Assessment by RPLC-MS and
GC–MS. Hanna Carvalho de Sá, et al. ACS Infect Dis. 2025 Nov 20;11(12). PMC12706771, F7

Semiquantitative analysis of sphingolipid metabolites was performed in the acute chagasic heart of C57Bl/6 mice (red bars), compared to noninfected (healthy) mice (green bars). A scheme of the sphingolipid pathway illustrating some steps: condensation of serine and palmityl-CoA (a), followed by a conversion to sphinganine (b) and ceramide production (c). Ceramide can be hydrolyzed by ceramidase to sphingosine (d), which is phosphorylated by sphingosine kinases to produce sphingosine 1-phosphate (S1P) (e). S1P is irreversibly degraded by sphingosine-1-phosphate lyase, which cleaves S1P into two products: phosphoethanolamine and a long-chain fatty aldehyde (such as hexadecenal). The ceramide/S1P rheostat is important to determine cell fate. Label: *p value < 0.05; **p value < 0.05, and VIP > 1.0

Automatic matches of the figure's words to Homo sapiens gene names (unchecked): MBTPS1, CASP1, CASP2, CASP4, CASP5, CASP6, CASP8, CASP9, CASP10, CASP12, CASP14, CASP3, CASP7, AKT1, AKT2, AKT3, PIK3CA, PIK3CB, PIK3CD, PIK3CG, PIK3R3, PIK3R4, PIK3R5, PIK3R6, PIK3R1, PIK3R2, BCL2
